EC 1.14.14.31: ipsdienol synthase (BRENDA)
Synonyms: CYP9T1, CYP9T2, CYP9T3, myrcene hydroxylase
MetaCyc pathways: ipsdienol biosynthesis

Protein:
- B8RBV1 (pinyon ips); Ips confusus [Sandstrom 2008]
- CYP9T2 (Q00G65) (pine engraver beetle); Ips pini [Sandstrom 2006]
- M1JEK6, CYP9T2 (Q00G65); Ips pini [Song 2013]

Natural substrates and products:
- myrcene + NADPH + H+ + O2 -> (4R)-(-)-ipsdienol + NADP+ + H2O (myrcene is 7-methyl-3-methylene-1,6-octadiene; product: 81% yield, ipsidenol is 2-methyl-6-methylene-2,7-octadien-4-ol); Ips pini [Sandstrom 2006]
- myrcene + NADPH + H+ + O2 -> (R)-ipsdienol + NADP+ + H2O (product: 85% yield); Ips confusus [Sandstrom 2008]
- myrcene + NADPH + H+ + O2 -> ipsdienol + NADP+ + H2O (87% yield of (-)-ipsdienol, 13% yield of (+)-ipsdienol); Ips pini [Song 2013]
- myrcene + NADPH + H+ + O2 -> ipsdienol + NADP+ + H2O (the enzyme strongly prefers myrcene over other substrates; product: 80% yield of (-)-ipsdienol, 20% yield of (+)-ipsdienol); Ips pini [Song 2013]

Substrates and products:
- no activity with alpha-phellandrene, (-)-beta-pinene, gamma-terpinene, or terpinolene; Ips pini [Song 2013]
- no activity with amitinol, E-myrcenol, linalool or geraniol; Ips pini [Sandstrom 2006]
- (+)-alpha-pinene + NADPH + H+ + O2 -> verbenol + NADP+ + H2O; Ips pini [Song 2013]
- (-)-alpha-pinene + NADPH + H+ + O2 -> cis-verbenol + NADP+ + H2O; Ips pini [Song 2013]
- (-)-alpha-pinene + NADPH + H+ + O2 -> myrtenol + NADP+ + H2O; Ips pini [Song 2013]
- 3-carene + NADPH + H+ + O2 -> ?; Ips pini [Song 2013]
- R-(+)-limonene + NADPH + H+ + O2 -> ?; Ips pini [Song 2013]

Cofactors:
- NADPH; Ips pini, Ips confusus [Sandstrom 2006, Song 2013, Sandstrom 2008]

Expression:
- CYP9T2 mRNA levels are not induced in adults exposed to myrcene-saturated atmosphere; Ips pini [Song 2013]
- up-regulated (expression levels are higher in males than females, and expression is significantly induced in male, but not in female, anterior midguts by feeding on host phloem); Ips confusus [Sandstrom 2008]

Source tissue:
- anterior midgut; Ips pini [Sandstrom 2006]
- fat body; Ips pini [Sandstrom 2006]
- midgut; Ips pini, Ips confusus [Song 2013, Sandstrom 2008]
- posterior midgut; Ips pini [Sandstrom 2006]

Subunits:
- x * 61000, SDS-PAGE; Ips pini [Sandstrom 2006]
- x * 61000, calculated from amino acid sequence; Ips pini, Ips confusus [Song 2013, Sandstrom 2008]
- x * 65000, SDS-PAGE; Ips confusus [Sandstrom 2008]

Molecular weight:
- 61000 Da (x * 61000, SDS-PAGE); Ips pini [Sandstrom 2006]
- 61000 Da (x * 61000, calculated from amino acid sequence); Ips pini, Ips confusus [Song 2013, Sandstrom 2008]
- 65000 Da (x * 65000, SDS-PAGE); Ips confusus [Sandstrom 2008]

pI:
- 8.9 (calculated from amino acid sequence); Ips confusus [Sandstrom 2008]
- 9 (calculated from amino acid sequence); Ips pini [Song 2013]
- 9.5 (calculated from amino acid sequence); Ips pini [Sandstrom 2006]

Cloning:
- expressed in Sf9 cells; Ips pini, Ips confusus [Sandstrom 2006, Song 2013, Sandstrom 2008]

Names used:
- CYP9T1; Ips confusus [Sandstrom 2008]
- CYP9T2; Ips pini [Sandstrom 2006, Song 2013]
- CYP9T3; Ips pini [Song 2013]
- myrcene hydroxylase; Ips pini, Ips confusus [Song 2013, Sandstrom 2008]

References:
[Sandstrom 2006] Sandstrom, P.; Welch, W.H.; Blomquist, G.J.; Tittiger, C. Functional expression of a bark beetle cytochrome P450 that hydroxylates myrcene to ipsdienol (2006), Insect Biochem. Mol. Biol., 36, 835-845.
[Song 2013] Song, M.; Kim, A.C.; Gorzalski, A.J.; MacLean, M.; Young, S.; Ginzel, M.D.; Blomquist, G.J.; Tittiger, C. Functional characterization of myrcene hydroxylases from two geographically distinct Ips pini populations (2013), Insect Biochem. Mol. Biol., 43, 336-343.
[Sandstrom 2008] Sandstrom, P.; Ginzel, M.D.; Bearfield, J.C.; Welch, W.H.; Blomquist, G.J.; Tittiger, C. Myrcene hydroxylases do not determine enantiomeric composition of pheromonal ipsdienol in Ips spp. (2008), J. Chem. Ecol., 34, 1584-1592.